Caption: Illustration of possible molecular mechanism by which alpha-synuclein monomers/oligomers/ synuclein fibrils can modulate the homo-heteroreceptor complexes balance and panorama in the plasma membrane. In the far left part of the figure it is indicated that monomeric alpha-synuclein transmembrane (TM) peptide can become linked to A2AR homoreceptor complex and modulate the A2AR function. The A2AR antagonist may then favor the formation of non-propagating synuclein dimers (pathway highlighted in red). The A2A receptor agonist induced A2AR activation (pathway highlighted in green) may instead favor the propagation of the synuclein dimers/oligomers into small and large synuclein aggregates leading to formation of Lewy bodies. Ring-like synuclein oligomers may also be formed which may enter the membrane and there produce beta sheet structures that associate and give rise to pores in the plasma membrane through which calcium ions may pass. In the A2AR-mGluR5 heteroreceptor complex the signaling pathways are illustrated and how protein kinases like PKA, PKC and calcium-calmodulin kinase II activities can have a role in the modulation of the synuclein aggregation process. The A2AR-D2R-NMDAR complex, to which the alpha-synuclein monomer may bind to the A2AR, is also illustrated to indicate that A2AR activation can mediate toxicity also by turning on NMDAR signaling via inhibition of the D2R induced allosteric antagonistic interaction with the NMDAR. In this way the calcium influx through these ion channels is reduced as well as its coupling to nitric oxide (NO) toxicity. It is also indicated that beta sheet rich intermediates of alpha-synuclein peptides may bind to the intracellular loops and C-terminal of the receptor protomers of this heteroreceptor complex and modulate their signaling. They may also disturb the signaling of the G proteins and beta-arrestin. Finally to the far right the A2AR-FGFR1 heteroreceptor complex is presented with the alpha-synclein monomer bound to the A2AR. The role of this receptor complex in the degeneration process is unknown but FGFR1 activation by the A2AR may enhance structural plasticity and reduce toxicity.
Paper: Understanding the Role of Adenosine A2AR Heteroreceptor Complexes in Neurodegeneration and Neuroinflammation. Dasiel O. Borroto-Escuela, et al. Front Neurosci. 2018;12:43. PMC5808169, F2
Pathway figure: Illustration of possible molecular mechanism by which alpha-synuclein monomers/oligomers/ synuclein fibrils can modulate the homo-heteroreceptor complexes balance and panorama in the plasma membrane
